Pathway: 3-deoxy-D-manno-octulosonate biosynthesis
Organism: Haemophilus influenzae (strain PittGG)

Class: Carbohydrate biosynthesis

Sub-pathway: 3-deoxy-D-manno-octulosonate from D-ribulose 5-phosphate
Step 2 of 3: 2-dehydro-3-deoxyphosphooctonate aldolase, gene kdsA (CGSHiGG_00170), UniProt A5UEF6, EC 2.5.1.55
  D-arabinose 5-phosphate + phosphoenolpyruvate + H2O = 3-deoxy-alpha-D-manno-2-octulosonate-8-phosphate + phosphate [RHEA:14053]
  Location: Cytoplasm
  Evidence for the pathway: by sequence model
